# ITGB2 (integrin subunit beta 2)

Organism: Homo sapiens
Source: PhosphoSitePlus regulatory sites

Modified sites with a known effect (3):
- T758 phosphorylation: NPLFKSAtTTVMNPK | domain Integrin_b_cyt | function: molecular association, regulation; phosphorylation | process: cell motility, induced; cell adhesion, induced; cytoskeletal reorganization; cell adhesion, altered; signaling pathway regulation | protein binding: 14-3-3 beta (induced); FLNA (disrupted); ACTN1 (induced); 14-3-3 zeta (induced); kindlin-3 (induced) | PMID 11700305; 16301335; 17107954; 18550856; 23823319; 25278023; 29903913
- T759 phosphorylation: PLFKSATtTVMNPKF | domain Integrin_b_cyt | function: molecular association, regulation | protein binding: kindlin-3 (induced) | PMID 23823319
- T760 phosphorylation: LFKSATTtVMNPKFA | domain Integrin_b_cyt | function: molecular association, regulation | protein binding: kindlin-3 (induced) | PMID 23823319

Protein type: Cell adhesion; Cell surface; Membrane protein, integral; Motility/polarity/chemotaxis; Receptor, misc.
UniProt: P05107
